MNXR158936: (3R)-3-Hydroxypalmitoyl-[acyl-carrier-protein] hydro-lyase

Reaction: 3R 3 Hydroxytetradecanoyl acyl carrier protein = Cis-tetradec-7-enoyl-[acyl-carrier protein] (n-C14:1) + H2O
Not balanced or not checked.
Compounds:
- 3R 3 Hydroxytetradecanoyl acyl carrier protein (MNXM1091843; biggM:3htdACP)
- Cis-tetradec-7-enoyl-[acyl-carrier protein] (n-C14:1) (MNXM162426; biggM:tdeACP), C14H25OS*, charge 0, SMILES [*]SC(=O)CCCCCCC/C=C/CCCC
- H2O (WATER; mnx:WATER), H2O, charge 0, SMILES [H]O[H]

The same reaction in each source database:
- BiGG HTDHL6m ((3R)-3-Hydroxypalmitoyl-[acyl-carrier-protein] hydro-lyase): H2O H2O + Cis-tetradec-7-enoyl-[acyl-carrier protein] (n-C14:1) = 3R  3 Hydroxytetradecanoyl acyl carrier protein C14H27O2X
